RHEA:54768: [LarE protein]-S-[5-carboxy-1-(5-O-phosphono-beta-D-ribofuranosyl)pyridinium-3-carbonyl]-L-cysteine = [LarE protein]-dehydroalanine + pyridinium-3-carboxylate-5-thiocarboxylate mononucleotide + H(+)

Left side:
- [LarE protein]-S-[5-carboxy-1-(5-O-phosphono-beta-D-ribofuranosyl)pyridinium-3-carbonyl]-L-cysteine: GENERIC:13983; reactive part S-[5-carboxy-1-(5-O-phospho-beta-D-ribofuranosyl)pyridinium-3-carbonyl]-L-cysteine residue (CHEBI:137356)
Right side:
- [LarE protein]-dehydroalanine: GENERIC:13985; reactive part dehydroalanine residue (CHEBI:90873)
- pyridinium-3-carboxylate-5-thiocarboxylate mononucleotide [pyridinium-3-carboxylate-5-thiocarboxylate mononucleotide(3−)]: CHEBI:138330; formula C12H11NO10PS, charge -3; SMILES O=C([O-])c1cc(C(=O)[S-])c[n+]([C@@H]2O[C@H](COP(=O)([O-])[O-])[C@@H](O)[C@H]2O)c1
- H(+) [hydron]: CHEBI:15378; formula H, charge 1; SMILES [H+]
Reaction SMILES (left to right): *N[C@@H](CSC(=O)C1=CC(C(=O)[O-])=C[N+]([C@@H]2O[C@H](COP(=O)([O-])[O-])[C@@H](O)[C@H]2O)=C1)C(*)=O>>*NC(=C)C(*)=O.O=C([O-])C1=C[N+]([C@@H]2O[C@H](COP(=O)([O-])[O-])[C@@H](O)[C@H]2O)=CC(C(=O)[S-])=C1.[H+]
Status: approved, chemically balanced.
Cross-references: MetaCyc RXN-19045
Comment: RHEA:54768 part of RHEA:54788

Literature: PMID:27114550
